MNXR123663: RXN4FS-8.c

Reaction: GDP (MNXM1103285) + H(+) (MNXM1) + beta-L-gulose 1-phosphate (MNXM727305) = GDP-beta-L-gulose (MNXM730867) + phosphate (MNXM9)
Mass and charge balanced.
Compounds:
- GDP (MNXM1103285; chebi:58189), C10H12N5O11P2, charge -3, SMILES NC1=NC2=C(N=CN2[C@@H]2O[C@H](COP(=O)([O-])OP(=O)([O-])[O-])[C@@H](O)[C@H]2O)C(=O)N1
- H(+) (MNXM1; mnx:PROTON), H, charge 1, SMILES [H+]
- beta-L-gulose 1-phosphate (MNXM727305; metacycM:CPD4FS-5), C6H11O9P, charge -2, SMILES O=P([O-])([O-])O[C@H]1O[C@@H](CO)[C@@H](O)[C@H](O)[C@@H]1O
- GDP-beta-L-gulose (MNXM730867; metacycM:CPD-7078), C16H23N5O16P2, charge -2, SMILES NC1=NC2=C(N=CN2[C@@H]2O[C@H](COP(=O)([O-])OP(=O)([O-])O[C@H]3O[C@@H](CO)[C@@H](O)[C@H](O)[C@@H]3O)[C@@H](O)[C@H]2O)C(=O)N1
- phosphate (MNXM9; chebi:43474), HO4P, charge -2, SMILES [H]OP(=O)([O-])[O-]
EC numbers: 2.7.7

The same reaction in each source database:
- MetaCyc RXN4FS-8: GDP-beta-L-gulose + phosphate => H+ + beta-L-gulose 1-phosphate + GDP
- ModelSEED rxn26774 (RXN4FS-8.c): Phosphate + GDP-L-gulose = GDP + L-Gulose 1-phosphate
